# References for The Chloroplast Trigalactosyldiacylglycerol-4 Porin (TGD4) Family. (TC 1.B.82)

Fan, J., Z. Zhai, C. Yan, and C. Xu. (2015). Arabidopsis TRIGALACTOSYLDIACYLGLYCEROL5 Interacts with TGD1, TGD2, and TGD4 to Facilitate Lipid Transfer from the Endoplasmic Reticulum to Plastids. Plant Cell 27: 2941-2955.
Wang, Z., N.S. Anderson, and C. Benning. (2013). The phosphatidic acid binding site of the Arabidopsis trigalactosyldiacylglycerol 4 (TGD4) protein required for lipid import into chloroplasts. J. Biol. Chem. 288: 4763-4771.